Proteomic and Metabolomic Signatures Associated With the Immune Response in Healthy Individuals Immunized With an Inactivated SARS-CoV-2 Vaccine
Proteomic and Metabolomic Signatures Associated With the Immune Response in Healthy Individuals Immunized With an Inactivated SARS-CoV-2 Vaccine. Yi Wang, et al. Front Immunol. 2022;13:848961. PMC9171821, F5

Changes in Amino Acid Levels, Carbohydrate Levels, and Their Metabolic Pathways After Vaccination. (A) Circulating levels of TCA metabolites in plasma. Plasma levels of metabolites involved in the TCA cycle were significantly changed when comparing vaccination samples with baseline samples. (B) Significant changes were seen in the levels of some intermediates of the arginine and proline metabolism pathway in plasma of vaccine-immunized samples. (C) Significant changes were observed in the levels of some intermediates of the phenylalanine metabolism pathway in plasma of vaccine-immunized samples. (D) Significant changes were observed in the levels of metabolites involved in glycine, serine and threonine metabolism pathway after vaccination. Changed metabolites after vaccination were labeled as red. Statistical significance was determined by two-sided paired Welch’s t test. *p < 0.05; **p < 0.01; ***p < 0.001.
